3-hexen-1-ol
Manduca sexta, Comparative Toxicogenomics Database, MeSH C051918

3-hexen-1-ol binds to protein:
- GOBP2 (PMID 9219366)

Interactions in context:
- 3-hexen-1-ol inhibits the reaction [6,11-hexadecadienyl diazoacetate analog binds to GOBP2 protein] (PMID 9219366)
